USP8: pathway-derived functional interactions
Reactome functional interaction network. Organism: Homo sapiens.

USP8 acts on [activation, same complex, shared input] RNF41.
USP8 acts on [activation] EGF, EGFR.
USP8 acts on [catalysis] FZD4, LRIG1, LRP6, MET, WNT3A.
USP8 is acted on by [activation, catalysis] AKT1.
USP8 is functionally linked, without direction, to [same complex, shared input] RPS27A, UBA52, UBB, UBC.
USP8 is functionally linked, without direction, to [same complex] HGS, OTUB1, RNF128, STAM2.